Isoprene (cpd16336) in ModelSEED biochemistry

formula C5H8, charge 0, mass 68.0; SMILES C=CC(=C)C; InChIKey RRHGJUQNOFWUDK-UHFFFAOYSA-N

Synonyms: 2-Methyl-1,3-butadiene; 2-methyl-1,3-butadiene; 2-methylbuta-1,3-diene; 2-methylbutadiene; 2-methyldivinyl; CH2=C(CH3)CH=CH2; Isopren; beta-methylbivinyl

KEGG C16521; MetaCyc CPD-9436; ChEBI 35194

Formed in:
- DMAPP => PPi + Isoprene (rxn11733, EC 4.2.3.27)
- Isoprene [outside] <=> Isoprene [inside] (rxn13765)
- DMAP <=> Phosphate + Isoprene (rxn13774, EC 4.2.3.27)
Consumed in:
- NADH + O2 + H+ + Isoprene => H2O + NAD + (3R)-3,4-epoxy-3-methylbut-1-ene (rxn44190)